benzophenone
Homo sapiens, Comparative Toxicogenomics Database, MeSH C047723

Benzophenone results in decreased activity of protein:
- HSD3B1 (PMID 37217011)
- TPO (PMID 21809831)

Benzophenone binds to protein:
- ESR2 (PMID 12224631)

Benzophenone results in increased expression of mRNA:
- FOS (PMID 24308608)

Benzophenone results in increased expression of protein:
- FOS (PMID 24308608)

Benzophenone results in increased activity of protein:
- NR1I3 (PMID 28927721)

Benzophenone results in decreased phosphorylation of protein:
- SMAD3 (PMID 24308608)

Interactions in context:
- benzophenone binds to and results in increased activity of ESR1 protein (PMID 16079615, 27633901)
- benzophenone binds to and results in increased activity of ESR2 protein (PMID 16079615, 27633901)
- Fulvestrant inhibits the reaction [benzophenone results in decreased phosphorylation of SMAD3 protein] (PMID 24308608)

Effects on cell and tissue processes:
- benzophenone results in decreased progesterone secretion, in Placenta, Cell Line, Tumor (PMID 37217011)
